phospholipid/cholesterol/gamma-HCH transport system permease protein
KEGG ortholog K02066
Symbol: mlaE, linK

Pathways:
* ABC transporters (map02010)

Functional classification:
* KEGG Orthology (KO) > Brite Hierarchies > Protein families: signaling and cellular processes > Transporters
* Transporters > ABC transporters, prokaryotic type > Saccharide, polyol, and lipid transporters > gamma-Hexachlorocyclohexane transporter
* Transporters > ABC transporters, prokaryotic type > Saccharide, polyol, and lipid transporters > Phospholipid transporter
* Transporters > ABC transporters, prokaryotic type > Saccharide, polyol, and lipid transporters > Mce system transporter

Genes in model organisms:
* Escherichia coli K-12 MG1655: mlaE
* Mycobacterium tuberculosis H37Rv: yrbE1A, yrbE1B, yrbE2A, Rv0588, yrbE3A, yrbE3B, yrbE4B, yrbE4A
* Pseudomonas aeruginosa PAO1: PA3211, PA4455
* Synechocystis sp. PCC 6803: slr1045, slr1344

Cross-references:
* COG: COG0767
* TC: 3.A.1.27

References:
* Malinverni JC and Silhavy TJ. An ABC transport system that maintains lipid asymmetry in the gram-negative outer membrane. Proc Natl Acad Sci U S A 106:8009-14 (2009) doi:10.1073/pnas.0903229106
* Thong S et al. Defining key roles for auxiliary proteins in an ABC transporter that maintains bacterial outer membrane lipid asymmetry. Elife 5:e19042 (2016) doi:10.7554/eLife.19042
